Organism: Streptomyces coelicolor (strain ATCC BAA-471 / A3(2) / M145)

Sub-pathway: glycine from L-serine
Step 1 of 1: Serine hydroxymethyltransferase, gene glyA (SCO5470), UniProt O86565, EC 2.1.2.1
  (6R)-5,10-methylene-5,6,7,8-tetrahydrofolate + glycine + H2O = (6S)-5,6,7,8-tetrahydrofolate + L-serine [RHEA:15481]
  Cofactors: pyridoxal 5'-phosphate
  Location: Cytoplasm
  Function: Catalyzes the reversible interconversion of serine and glycine with tetrahydrofolate (THF) serving as the one-carbon carrier. This reaction serves as the major source of one-carbon groups required for the biosynthesis of purines, thymidylate, methionine, and other important biomolecules. Also exhibits THF-independent aldolase activity toward beta-hydroxyamino acids, producing glycine and aldehydes, via a retro-aldol mechanism.
  Evidence for the pathway: by sequence model

Pathway: glycine biosynthesis (amino-acid biosynthesis) in Streptomyces coelicolor (strain ATCC BAA-471 / A3(2) / M145).
